CPI203
Homo sapiens, Comparative Toxicogenomics Database, MeSH C000599185

CPI203 results in decreased expression of mRNA:
- IL10, IL6 (PMID 25049379)

CPI203 results in increased activity of protein:
- HSF1 (PMID 34170685)

Interactions in context:
- ibrutinib promotes the reaction [CPI203 results in decreased expression of IL10 mRNA] (PMID 25049379)
- ibrutinib promotes the reaction [CPI203 results in decreased expression of IL6 mRNA] (PMID 25049379)

Effects on cell and tissue processes:
- CPI203 promotes the reaction [ibrutinib results in decreased cell population proliferation], in B-Lymphocytes, Cell Line, Tumor (PMID 25049379)
- CPI203 results in decreased cell population proliferation, in B-Lymphocytes, Cell Line, Tumor (PMID 25049379)
- CPI203 results in decreased cell population proliferation, in Blood, Cell Line, Tumor (PMID 25049379)
- ibrutinib promotes the reaction [CPI203 results in decreased cell population proliferation], in B-Lymphocytes, Cell Line, Tumor (PMID 25049379)
- CPI203 promotes the reaction [niraparib results in decreased cellular metabolic process], in Ovary, Cell Line, Tumor (PMID 32927276)
- CPI203 promotes the reaction [olaparib results in decreased cellular metabolic process], in Ovary, Cell Line, Tumor (PMID 32927276)
- CPI203 promotes the reaction [rucaparib results in decreased cellular metabolic process], in Ovary, Cell Line, Tumor (PMID 32927276)
- CPI203 results in decreased cellular metabolic process, in Ovary, Cell Line, Tumor (PMID 32927276)
- niraparib promotes the reaction [CPI203 results in decreased cellular metabolic process], in Ovary, Cell Line, Tumor (PMID 32927276)
- olaparib promotes the reaction [CPI203 results in decreased cellular metabolic process], in Ovary, Cell Line, Tumor (PMID 32927276)
